Enzyme: UDP-N-acetylglucosamine 2-epimerase (non-hydrolysing)
EC 5.1.3.14
Class: Isomerases > Racemases and epimerases > Acting on carbohydrates and derivatives
Systematic name: UDP-N-acetyl-alpha-D-glucosamine 2-epimerase
Also called: UDP-N-acetylglucosamine 2'-epimerase (ambiguous); uridine diphosphoacetylglucosamine 2'-epimerase (ambiguous); uridine diphospho-N-acetylglucosamine 2'-epimerase (ambiguous); uridine diphosphate-N-acetylglucosamine-2'-epimerase (ambiguous); rffE (gene name); mnaA (gene name); UDP-N-acetyl-D-glucosamine 2-epimerase

## Reaction
* UDP-N-acetyl-alpha-D-glucosamine = UDP-N-acetyl-alpha-D-mannosamine

## Reactions in KEGG
* UDP-N-acetyl-alpha-D-glucosamine + H2O <=> N-Acetyl-D-mannosamine + UDP (R00414)
* N-Acetyl-D-mannosamine + UDP <=> UDP-N-acetyl-D-mannosamine + H2O (R02707)
* UDP-N-acetyl-alpha-D-glucosamine <=> UDP-N-acetyl-D-mannosamine (R00420)

## Substrates
* UDP-N-acetyl-alpha-D-glucosamine

## Products
* UDP-N-acetyl-alpha-D-mannosamine

## Pathways
* Amino sugar and nucleotide sugar metabolism (map00520)
* O-Antigen nucleotide sugar biosynthesis (map00541)
* Metabolic pathways (map01100)

## Comment
* This bacterial enzyme catalyses the reversible interconversion of UDP-GlcNAc and UDP-ManNAc. The latter is used in a variety of bacterial polysaccharide biosyntheses. cf. EC 3.2.1.183, UDP-N-acetylglucosamine 2-epimerase (hydrolysing).

## Orthologs
* UDP-N-acetylglucosamine 2-epimerase (non-hydrolysing) (wecB, K01791): E. coli wecB

## History
* EC 5.1.3.14 created 1976, modified 2012

## References
* Kawamura T et al. Enzymatic formation of uridine diphosphate N-acetyl-D-mannosamine. J Biol Chem 253:3595-601 (1978) PMID:418068
* Meier-Dieter U et al. Biosynthesis of enterobacterial common antigen in Escherichia coli. Biochemical characterization of Tn10 insertion mutants defective in enterobacterial common antigen synthesis. J Biol Chem 265:13490-7 (1990) PMID:2166030
* Morgan P M et al. Eliminations in the reactions catalyzed by UDP-N-acetylglucosamine 2-epimerase. J Am Chem Soc 119:10269-10277 (1997)
* Campbell RE et al. The structure of UDP-N-acetylglucosamine 2-epimerase reveals homology to phosphoglycosyl transferases. Biochemistry 39:14993-5001 (2000) PMID:11106477
* Samuel J and Tanner ME. Active site mutants of the "non-hydrolyzing" UDP-N-acetylglucosamine 2-epimerase  from Escherichia coli. Biochim Biophys Acta 1700:85-91 (2004) PMID:15210128
* Soldo B et al. Characterization of a Bacillus subtilis thermosensitive teichoic acid-deficient mutant: gene mnaA (yvyH) encodes the UDP-N-acetylglucosamine 2-epimerase. J Bacteriol 184:4316-20 (2002) PMID:12107153
